Molecular Biology of Lung Cancer: Clinical Implications
Molecular Biology of Lung Cancer: Clinical Implications. Jill E. Larsen, et al. Clin Chest Med. ;32(4):703-740. PMC3367865, Figure 3

The RAS proto-oncogene family (KRAS, HRAS, NRAS and RRAS) encode four highly homologous 21kDa membrane-bound proteins involved in signal transduction. Proteins encoded by the RAS genes exist in two states: an active state, in which GTP is bound to the molecule and an inactive state, where the GTP has been cleaved to GDP. Activating point mutations can confer oncogenic potential through a loss of intrinsic GTPase activity resulting in an inability to cleave GTP to GDP. This can initiate unchecked cell proliferation through the RAS/RAF/MEK/MAPK pathway, downstream of the EGFR signaling pathway. Ras signaling also activates the PI3K/AKT pathway (leading to cell growth, proliferation, and survival), RalGDS and RASSF1. Adapted from,.

Possible Homo sapiens genes, matched automatically to the figure's text: ERBB2, EGFR, KIT, PDK1, STK11, NF1, TSC2, TSC1, SEMA3F, RALGDS, RASSF1, MTOR, ELK1, CCND1
